Relations of Homo sapiens SIRT6 in HumanCyc, through Pathway Commons
These relations were computed from reaction records, so a cited paper may support only one of the underlying steps.

SIRT6 catalyses a step that follows the step catalysed by ADPRH; KDM3A [PMID 16603237, 27337104]; KDM5C [PMID 27337104]; KDM6B [PMID 27337104]; PARK7 [PMID 25416785].
SIRT6 catalyses a step that precedes the step catalysed by ADPRH; NAMPT [PMID 16783377]; NNMT.
SIRT6 controls production of Protein-omega-N-(ADP-D-ribosyl)-L-arginine; nicotinamide [PMID 26549451, 29025907, 36172813].